Reaction: 1,2-Diacyl-sn-glycerol (1-(9Z)-octadecenoyl,2-(11Z)-octadecenoyl, 18:1(9Z)/18:1(11Z)) (MNXM145573) + 1-(11Z)-octadecenoyl,2-(11Z)-octadecenoyl-sn-glycerol 3-phosphate (MNXM145833) = Triacylglycerol (18:1(9Z)/18:1(11Z)/18:1(11Z)) (MNXM728164) + 1-(11E-octadecenoyl)-sn-glycero-3-phosphate (MNXM732145)
Not balanced or not checked.
Compounds:
- 1,2-Diacyl-sn-glycerol (1-(9Z)-octadecenoyl,2-(11Z)-octadecenoyl, 18:1(9Z)/18:1(11Z)) (MNXM145573; biggM:12dgr1819Z18111Z)
- 1-(11Z)-octadecenoyl,2-(11Z)-octadecenoyl-sn-glycerol 3-phosphate (MNXM145833; biggM:pa18111Z18111Z)
- Triacylglycerol (18:1(9Z)/18:1(11Z)/18:1(11Z)) (MNXM728164; biggM:tag1819Z18111Z18111Z)
- 1-(11E-octadecenoyl)-sn-glycero-3-phosphate (MNXM732145; slm:000020617), C21H39O7P, charge -2, SMILES CCCCCC/C=C/CCCCCCCCCC(=O)OC[C@@H](O)COP(=O)([O-])[O-]

The same reaction in each source database:
- BiGG: 1-octadec-11-enoyl-sn-glycerol 3-phosphate + Triacylglycerol (18:1(9Z)/18:1(11Z)/18:1(11Z)) = 1,2-Diacyl-sn-glycerol (1-(9Z)-octadecenoyl,2-(11Z)-octadecenoyl, 18:1(9Z)/18:1(11Z)) + 1-(11Z)-octadecenoyl,2-(11Z)-octadecenoyl-sn-glycerol 3-phosphate

Names: Phospholipid: diacylglycerol acyltransferase (18:1(11Z))

Source identifiers: BiGG PLDAGAT1819Z18111Z18111Z2
MetaNetX MNXR102949
